Pathway figure: A diagrammatic model to summarize the role and subcellular localization of survivin and its splice variants in the regulation of apoptosis and control of mitosis in cancer cells
Paper: Survivin Study: An Update of “What is the Next Wave?”. FENGZHI LI, et al. J Cell Physiol. ;208(3):476. PMC2821201, F6
Possible Homo sapiens genes, matched automatically to the figure's text: CDC20, INCENP, XIAP

Caption: A diagrammatic model to summarize the role and subcellular localization of survivin and its splice variants in the regulation of apoptosis and control of mitosis in cancer cells. (1) The dynamic Cdc2-phosphorylated survivin localizes on the mitotic spindle and centrosome to inhibit a “default” apoptotic pathway during mitosis, and to facilitate microtubule polymerization and spindle formation. (2) The dynamic Aurora B-phosphorylated/K63-ubiquitin survivin complexes with Aurora B and INCENP, and plays a leading role in the binding of the chromosomal passenger protein complex to the centromere/kinetochore of chromosomes to control the precise completion of chromosome segregation and cytokinesis. (3) Survivin also localizes in mitochondria and is released into the cytoplasm upon apoptotic insult. The released survivin and/or other cytoplasmic survivin may interact with many other proteins to exert its role in apoptosis inhibition, G1/S transition/cell-cycle progression and possible other functions. Some of the survivin-associated proteins identified include HBXIP, HSP90, XIAP, and cIAP-1. Additionally, mitochondrial-associated survivin may block apoptosis-inducing factor (AIF) release and nuclear translocation as a mechanism for caspase-independent apoptosis control. (4) Survivin-2B localizes in mitochondria. One potential way for survivin-2B to induce cell death is that increased survivin-2B may be able to physically interact with and block the release of survivin from mitochondria for caspase inhibition. Alternatively, survivin-2B may also promote the AIF release and nuclear translocation. (5) It has been shown that survivin-ΔEx3 is localized in mitochondria and nuclei in interphase cells, and translocated to the mitotic spindle during mitosis. However, whether survivin-ΔEx3 plays a role in the spindle checkpoint and apoptosis control remains to be determined. It was shown that survivin-ΔEx3 is degraded in the nucleolus through the ubiquitination pathway although the significance of this phenomenon remains to be explored. (6) Survivin-ΔptEx2/3 and survivin-2 α were shown to be associated with the chromosomal DNA during mitosis in certain conditions. However, whether survivin-ΔptEx2/3 and survivin-2 α play a role during mitosis or whether the function of centromere-associated survivin can be modulated by survivin-ΔptEx2/3 and/or survivin-2 α remains to be determined in the future study. Note: The subcellular localization of survivin-3B is not clear currently and remains to be determined as well.
